CD82 (Homo sapiens): relations recorded in Comparative Toxicogenomics Database
Pathway Commons computed the links between genes from records about chemicals. Many just mean that two genes share a chemical or a treatment in the cited papers.

CD82 controls expression of TIMP1.
CD82 has its expression controlled by NOG [PMID 27188386]; TGFB1 [PMID 30165855].
CD82 is affected by 17beta-estradiol [PMID 17130235, 21685244, 30165855]; 2,3,7,8-tetrachlorodibenzodioxine [PMID 21685244]; 2-palmitoylglycerol [PMID 37199045]; Aflatoxin B2 alpha [PMID 30157460]; BKM120 [PMID 36139627]; Delta(9)-tetrahydrocannabinol [PMID 29691375]; N(alpha)-methyl-L-tryptophan [PMID 31054353]; Terfenadine [PMID 19289568]; U0126 [PMID 20075392]; acrylamide [PMID 32763439]; aldehyde [PMID 25014914]; all-trans-retinoic acid [PMID 20488242, 33167477]; aristolochic acid A [PMID 33212167]; benzo[a]pyrene [PMID 27901495]; benzo[e]pyrene [PMID 30157460]; bisphenol A [PMID 31601247, 33376534]; bortezomib [PMID 20977926]; butanal [PMID 26079696]; calcitriol [PMID 21592394]; cannabidiol [PMID 27932991]; cisplatin [PMID 27392435, 27594783]; dorsomorphin [PMID 27188386]; doxorubicin [PMID 29803840]; formaldehyde [PMID 23649840]; genistein [PMID 18847459].
CD82 is affected by lead(0) [PMID 19921347]; mercury dibromide [PMID 26272509]; methapyrilene [PMID 30157460]; methylarsonous acid [PMID 23487506]; methylmercury chloride [PMID 23103053, 28001369]; nickel sulfate [PMID 22714537]; p-chloromercuribenzoic acid [PMID 26272509]; pentanal [PMID 26079696]; phenethyl isothiocyanate [PMID 26678675]; potassium chromate [PMID 22714537]; propanal [PMID 26079696]; silicon dioxide [PMID 25895662]; sotorasib [PMID 36139627]; sulforaphane [PMID 31838189]; temozolomide [PMID 31758290]; tert-butyl hydroperoxide [PMID 15336504]; testosterone [PMID 21592394]; trametinib [PMID 36139627]; valproic acid [PMID 25979313, 26272509, 27188386, 29154799].